A glycan

## Properties
Mass: 835.8 (PP-C50)
Composition: (Galf)3 (GlcNAc)1 (LRha)1 (PP-C50)1

## Pathways
Arabinogalactan biosynthesis - Mycobacterium (map00572)
Metabolic pathways (map01100)

## Modules
Galactofuranan biosynthesis, decaprenyl phosphate + UDP-GlcNAc (+ dTDP-Rha/UDP-Galf) => this glycan (M00888)

Name of this glycan: Glycolipid 5
KEGG glycan G13122
Also called: GL-5; (Galf)3 (GlcNAc)1 (LRha)1 (PP-C50)1
